Pathway figure: IL-4 Engagement of the Type I IL-4 Receptor Complex Enhances Mouse Eosinophil Migration to Eotaxin-1 In Vitro
Paper: IL-4 Engagement of the Type I IL-4 Receptor Complex Enhances Mouse Eosinophil Migration to Eotaxin-1 In Vitro . Nicola M. Heller, et al. PLoS One. 2012;7(6):e39673. PMC3386270, F8
Text mining of the figure suggests these Homo sapiens genes: SRC, GRB2, CCR3, RHO, STAT6, CDC42, RAC1

Caption: Our data showed that the STAT6 and IRS-2 pathways are activated in mouse eosinophils in response to IL-4 (black oval) but to a lesser degree by IL-13. Engagement of CCR3 by eotaxin-1 (white oval) activates G-proteins leading to activation of PI3K isoforms and other signaling pathways. The two pathways may intersect to enhance migration in the activation of Rho guanine nucleotide exchange factors (GEFs), which leads to cytoskeletal rearrangement and enhanced chemotaxis. IL-4/STAT6 has been implicated in spreading/movement of B-cells via Rho GEFs . IL-4 is also known to upregulate adhesion molecules involved in extravasation/chemotaxis – this may be due to activation of STAT6-mediated transcription or activation of the AKT pathway downstream of IRS-2.
